MNXR115001: E3 component of alpha-ketoacid dehydrogenase complexes

Reaction: NADH (MNXM10) + H(+) (MNXM1) + a [lipoyl-carrier protein]-N6-[(R)-lipoyl]-L-lysine (MNXM741252) = N(6)-[(R)-dihydrolipoyl]-L-lysine residue (MNXM17283) + NAD(+) (MNXM8)
Mass and charge balanced.
Compounds:
- NADH (MNXM10; chebi:57945), C21H27N7O14P2, charge -2, SMILES NC(=O)C1=CN([C@@H]2O[C@H](COP(=O)([O-])OP(=O)([O-])OC[C@H]3O[C@@H](N4C=NC5=C4N=CN=C5N)[C@H](O)[C@@H]3O)[C@@H](O)[C@H]2O)C=CC1
- H(+) (MNXM1; mnx:PROTON), H, charge 1, SMILES [H+]
- a [lipoyl-carrier protein]-N6-[(R)-lipoyl]-L-lysine (MNXM741252; metacycM:Lipoyl-Protein-N6-lipoyllysine), C14H24N2O2S2*2, charge 0, SMILES [*]N[C@@H](CCCCNC(=O)CCCC[C@H]1CCSS1)C([*])=O
- N(6)-[(R)-dihydrolipoyl]-L-lysine residue (MNXM17283; chebi:83100), C14H26N2O2S2*2, charge 0, SMILES [*]N[C@@H](CCCCNC(=O)CCCC[C@@H](S)CCS)C([*])=O
- NAD(+) (MNXM8; chebi:57540), C21H26N7O14P2, charge -1, SMILES NC(=O)C1=CC=C[N+]([C@@H]2O[C@H](COP(=O)([O-])OP(=O)([O-])OC[C@H]3O[C@@H](N4C=NC5=C4N=CN=C5N)[C@H](O)[C@@H]3O)[C@@H](O)[C@H]2O)=C1
EC numbers: 1.8.1.4 (dihydrolipoyl dehydrogenase)

The same reaction in each source database:
- MetaCyc 1.8.1.4-RXN (E3 component of alpha-ketoacid dehydrogenase complexes; diaphorase): a [lipoyl-carrier protein]-N6-[(R)-dihydrolipoyl]-L-lysine + NAD+ => a [lipoyl-carrier protein]-N6-[(R)-lipoyl]-L-lysine + NADH + H+
